Pathway figure: Current Therapies in Clinical Trials of Parkinson’s Disease: A 2021 Update
Paper: Current Therapies in Clinical Trials of Parkinson’s Disease: A 2021 Update. E. Maruthi Prasad, et al. Pharmaceuticals (Basel). 2021 Aug;14(8):717. PMC8398928, F1
Candidate Homo sapiens genes, from OCR of the figure and alias matching: PINK1, LRRK2, UCHL1

Caption: The pathological hallmarks of PD and the interplay of aging, environmental hazards, and genetics in the pathogenesis of PD. (A) The pathological hallmarks of Parkinson’s disease include dopaminergic neuronal death, α-synuclein aggregates, mitochondrial dysfunction, reactive oxygen species, apoptosis, and neuroinflammation. (B) PD is a multifactorial disorder involving aging, genetics, and environmental factors, associated with dopaminergic neuronal death. Gene mutations associate with PD includes DJ-1, PTEN-induced putative kinase-1 (PINK1), parkin, leucine-rich repeat serine/threonine kinase-2 (LRRK2), Synuclein alpha (SNAC), and ubiquitin carboxyl-terminal hydrolase-L1 (UCHL1). Neurotoxins (e.g., rotenone, paraquat) and gene mutations of DJ-1, PINK1, parkin, LRRK2, and SNAC induce mitochondria complex I inhibition, ATP depletion, reactive oxygen species (ROS) accumulation, mitochondria depolarization, and mitochondrial dysfunction in dopaminergic neurons to promote neuronal death in the substantia nigra of PD patients. Overexpression of SNAC gene mutations enhance α-synuclein aggregation in Lewy bodies of PD brain. UCHL1 gene mutations impair ubiquitin-proteasome systems and further induce autophagy lysosomal pathway dysfunction, contributing to Lewy body formation in dopaminergic neurons.
